CTP biosynthesis via de novo pathway in Lactobacillus acidophilus (strain ATCC 700396 / NCK56 / N2 / NCFM)

Class: Pyrimidine metabolism

Sub-pathway: UDP from UMP (UMPK route)
Step 1 of 1: Uridylate kinase, gene pyrH (LBA1268), UniProt Q5FJM5, EC 2.7.4.22
  UMP + ATP = UDP + ADP [RHEA:24400]
  Regulation: Allosterically activated by GTP. Inhibited by UTP.
  Location: Cytoplasm
  Evidence for the pathway: by sequence model

Sub-pathway: CTP from UDP
Step 2 of 2: CTP synthase, gene pyrG (LBA0233), UniProt Q5FME6, EC 6.3.4.2
  UTP + L-glutamine + ATP + H2O = CTP + L-glutamate + ADP + phosphate + 2 H(+) [RHEA:26426]
  L-glutamine + H2O = L-glutamate + NH4(+) [RHEA:15889]
  UTP + NH4(+) + ATP = CTP + ADP + phosphate + 2 H(+) [RHEA:16597]
  Regulation: Allosterically activated by GTP, when glutamine is the substrate; GTP has no effect on the reaction when ammonia is the substrate. The allosteric effector GTP functions by stabilizing the protein conformation that binds the tetrahedral intermediate(s) formed during glutamine hydrolysis. Inhibited by the product CTP, via allosteric rather than competitive inhibition.
  Evidence for the pathway: by sequence model
